Reaction: Premithramycinone + dTDP-D-olivose = Premithramycin A1 + dTDP + 3 H(+)
Mass and charge balanced.
Compounds:
- Premithramycinone (MNXM1370634; seedM:cpd09136), C21H17O9, charge -1, SMILES CO[C@@H]1C(=O)C(C(C)=O)=C([O-])[C@@]2(O)C(=O)C3=C(C=C4C=C(O)C=C(O)C4=C3O)C[C@@H]12
- dTDP-D-olivose (MNXM2670; chebi:29729), C16H26N2O14P2, charge 0, SMILES CC1=CN([C@H]2C[C@H](O)[C@@H](COP(=O)(O)OP(=O)(O)O[C@@H]3C[C@@H](O)[C@H](O)[C@@H](C)O3)O2)C(=O)NC1=O
- Premithramycin A1 (MNXM1370636; seedM:cpd09137), C27H27O12, charge -1, SMILES CO[C@@H]1C(=O)C(C(C)=O)=C([O-])[C@@]2(O[C@H]3C[C@@H](O)[C@H](O)[C@@H](C)O3)C(=O)C3=C(C=C4C=C(O)C=C(O)C4=C3O)C[C@@H]12
- dTDP (MNXM152; chebi:58369), C10H13N2O11P2, charge -3, SMILES CC1=CN([C@H]2C[C@H](O)[C@@H](COP(=O)([O-])OP(=O)([O-])[O-])O2)C(=O)NC1=O
- H(+) (MNXM1; mnx:PROTON), H, charge 1, SMILES [H+]

The same reaction in each source database:
- ModelSEED: dTDP-D-olivose + Premithramycinone = dTDP + Premithramycin A1

Names: dTDP-D-olivose:premithramycinone D-olivosyltransferase; R06716; premithracinone:dTDP-D-olivose D-olivosyltransferase
EC numbers: 2.4.1.-
Source identifiers: ModelSEED rxn13989
MetaNetX MNXR195964
